Reaction class: N1a-N1b:*-C2c:C1a-C1a
KEGG reaction class RC00558 (atom-type changes at the reaction centre, the different atoms and the matched atoms)

## Substrate-product pairs
Methylamine / Methylguanidine

## Reactions
Methylguanidine + H2O <=> Methylamine + Urea (R01589)
